MNXR169616: reaction in the MetaNetX namespace

Reaction: reduced [NADPH--hemoprotein reductase] + (4Z,7Z,10Z,13Z,16Z)-docosapentaenoate + O2 = oxidized [NADPH--hemoprotein reductase] + 20-hydroxy-(4Z,7Z,10Z,13Z,16Z)-docosapentaenoate + H2O
Not balanced or not checked.
Compounds:
- reduced [NADPH--hemoprotein reductase] (MNXM1090405; rheaG:11964)
- (4Z,7Z,10Z,13Z,16Z)-docosapentaenoate (MNXM11427; chebi:77226), C22H33O2, charge -1, SMILES CCCCC/C=C\C/C=C\C/C=C\C/C=C\C/C=C\CCC(=O)[O-]
- O2 (MNXM735438; chebi:15379), O2, charge 0, SMILES O=O
- oxidized [NADPH--hemoprotein reductase] (MNXM1090406; rheaG:11965)
- 20-hydroxy-(4Z,7Z,10Z,13Z,16Z)-docosapentaenoate (MNXM163159; chebi:133939), C22H33O3, charge -1, SMILES CCC(O)CC/C=C\C/C=C\C/C=C\C/C=C\C/C=C\CCC(=O)[O-]
- H2O (WATER; mnx:WATER), H2O, charge 0, SMILES [H]O[H]

The same reaction in each source database:
- Rhea 51112: (4Z,7Z,10Z,13Z,16Z)-docosapentaenoate + reduced [NADPH--hemoprotein reductase] + O2 = 20-hydroxy-(4Z,7Z,10Z,13Z,16Z)-docosapentaenoate + oxidized [NADPH--hemoprotein reductase] + H2O + H(+)
